EOLA1-DT (Homo sapiens): relations recorded in Comparative Toxicogenomics Database

EOLA1-DT is affected by BKM120 [PMID 36139627]; N,N-diethyl-m-toluamide [PMID 28991164]; acrylamide [PMID 32763439]; benzo[a]pyrene [PMID 27901495]; fipronil [PMID 28991164]; sodium arsenite [PMID 34032870]; sotorasib [PMID 36139627]; trametinib [PMID 36139627].